gellan degradation

Source: MetaCyc pathway diagram

Identifier: PWY-6827

Processes:
1. gellan => unsaturated gellan tetrasaccharide
   catalysed by: gellan lyase
2. unsaturated gellan tetrasaccharide + H2O => β-D-Glcp-(1→4)-α-L-Rhap-(1→3)-D-Glcp + 4-deoxy-L-threo-hex-4-enopyranuronate
   catalysed by: Ugl
